Pathway figure: Bile acid synthesis in CTX
Paper: Hepatotoxicity due to chenodeoxycholic acid supplementation in an infant with cerebrotendinous xanthomatosis: implications for treatment. Hidde H. Huidekoper, et al. Eur J Pediatr. 2016;175:143-146. PMC4709371, F1

Caption: Bile acid synthesis in CTX. Due to the deficiency of 27-sterol hydroxylase (CYP27), the production of chenodeoxycholic acid (CDCA) and cholic acid (CA) is reduced and cholestanol and cholesterol accumulate. CDCA supplementation inhibits bile acid synthesis via negative feedback on both the cholesterol 7α-hydroxylase pathway and on cholesterol biosynthesis (dashed lines), thereby preventing cholestanol and cholesterol accumulation
